Peptidoglycan biosynthesis in Burkholderia lata (strain ATCC 17760 / DSM 23089 / LMG 22485 / NCIMB 9086 / R18194 / 383)

Class: Cell wall biogenesis

Member: Phospho-N-acetylmuramoyl-pentapeptide-transferase, gene mraY (Bcep18194_A3642), UniProt Q39JX3, EC 2.7.8.13
  UDP-N-acetyl-alpha-D-muramoyl-L-alanyl-gamma-D-glutamyl-meso-2,6-diaminopimeloyl-D-alanyl-D-alanine + di-trans,octa-cis-undecaprenyl phosphate = di-trans,octa-cis-undecaprenyl diphospho-N-acetyl-alpha-D-muramoyl-L-alanyl-D-glutamyl-meso-2,6-diaminopimeloyl-D-alanyl-D-alanine + UMP [RHEA:28386]
  Cofactors: Mg(2+)
  Location: Cell inner membrane; Multi-pass membrane protein
  Evidence for the pathway: by sequence model
Member: Biosynthetic peptidoglycan transglycosylase, gene mtgA (Bcep18194_A3696), UniProt Q39JR9, EC 2.4.99.28
  [GlcNAc-(1->4)-Mur2Ac(oyl-L-Ala-gamma-D-Glu-L-Lys-D-Ala-D-Ala)](n)-di-trans,octa-cis-undecaprenyl diphosphate + beta-D-GlcNAc-(1->4)-Mur2Ac(oyl-L-Ala-gamma-D-Glu-L-Lys-D-Ala-D-Ala)-di-trans,octa-cis-undecaprenyl diphosphate = [GlcNAc-(1->4)-Mur2Ac(oyl-L-Ala-gamma-D-Glu-L-Lys-D-Ala-D-Ala)](n+1)-di-trans,octa-cis-undecaprenyl diphosphate + di-trans,octa-cis-undecaprenyl diphosphate + H(+) [RHEA:23708]
  Location: Cell inner membrane; Single-pass membrane protein
  Function: Peptidoglycan polymerase that catalyzes glycan chain elongation from lipid-linked precursors.
  Evidence for the pathway: by sequence model
Member: UDP-N-acetylglucosamine 1-carboxyvinyltransferase, gene murA (Bcep18194_A3521), UniProt Q39K93, EC 2.5.1.7
  phosphoenolpyruvate + UDP-N-acetyl-alpha-D-glucosamine = UDP-N-acetyl-3-O-(1-carboxyvinyl)-alpha-D-glucosamine + phosphate [RHEA:18681]
  Location: Cytoplasm
  Evidence for the pathway: by sequence model
Member: UDP-N-acetylenolpyruvoylglucosamine reductase, gene murB (Bcep18194_A5886), UniProt Q39DI6, EC 1.3.1.98
  UDP-N-acetyl-alpha-D-muramate + NADP(+) = UDP-N-acetyl-3-O-(1-carboxyvinyl)-alpha-D-glucosamine + NADPH + H(+) [RHEA:12248]
  Cofactors: FAD
  Location: Cytoplasm
  Evidence for the pathway: by sequence model
Member: UDP-N-acetylmuramate--L-alanine ligase, gene murC (Bcep18194_A3646), UniProt Q39JW9, EC 6.3.2.8
  UDP-N-acetyl-alpha-D-muramate + L-alanine + ATP = UDP-N-acetyl-alpha-D-muramoyl-L-alanine + ADP + phosphate + H(+) [RHEA:23372]
  Location: Cytoplasm
  Evidence for the pathway: by sequence model
Member: UDP-N-acetylmuramoylalanine--D-glutamate ligase, gene murD (Bcep18194_A3643), UniProt Q39JX2, EC 6.3.2.9
  UDP-N-acetyl-alpha-D-muramoyl-L-alanine + D-glutamate + ATP = UDP-N-acetyl-alpha-D-muramoyl-L-alanyl-D-glutamate + ADP + phosphate + H(+) [RHEA:16429]
  Location: Cytoplasm
  Function: Cell wall formation. Catalyzes the addition of glutamate to the nucleotide precursor UDP-N-acetylmuramoyl-L-alanine (UMA).
  Evidence for the pathway: by sequence model
Member: UDP-N-acetylglucosamine--N-acetylmuramyl-(pentapeptide) pyrophosphoryl-undecaprenol N-acetylglucosamine transferase, gene murG (Bcep18194_A3645), UniProt Q39JX0, EC 2.4.1.227
  di-trans,octa-cis-undecaprenyl diphospho-N-acetyl-alpha-D-muramoyl-L-alanyl-D-glutamyl-meso-2,6-diaminopimeloyl-D-alanyl-D-alanine + UDP-N-acetyl-alpha-D-glucosamine = di-trans,octa-cis-undecaprenyl diphospho-[N-acetyl-alpha-D-glucosaminyl-(1->4)]-N-acetyl-alpha-D-muramoyl-L-alanyl-D-glutamyl-meso-2,6-diaminopimeloyl-D-alanyl-D-alanine + UDP + H(+) [RHEA:31227]
  Location: Cell inner membrane; Peripheral membrane protein; Cytoplasmic side
  Function: Cell wall formation. Catalyzes the transfer of a GlcNAc subunit on undecaprenyl-pyrophosphoryl-MurNAc-pentapeptide (lipid intermediate I) to form undecaprenyl-pyrophosphoryl-MurNAc-(pentapeptide)GlcNAc (lipid intermediate II).
  Evidence for the pathway: by sequence model
